Reaction catalysed:
- nitric oxide + L-tryptophan + reduced [2Fe-2S]-[ferredoxin] + O2 + H(+) = 4-nitro-L-tryptophan zwitterion + oxidized [2Fe-2S]-[ferredoxin] + H2O
Rhea reactions: nitric oxide + L-tryptophan + reduced [2Fe-2S]-[ferredoxin] + O2 + H(+) = 4-nitro-L-tryptophan zwitterion + oxidized [2Fe-2S]-[ferredoxin] + H2O (RHEA:82103)
Cofactors recorded on its proteins: heme b (1)

Swiss-Prot proteins (2 in 2 organisms):
- Streptomyces scabiei (strain 87.22): txtE (C9ZDC6)
- Streptomyces turgidiscabies (strain Car8): txtE (L7F3F8)

This is EC 1.14.15.41, L-tryptophan 4-nitrase.
Other names: 4-nitro-L-tryptophane synthase
Class: Oxidoreductases (EC 1.-.-.-) > Acting on paired donors, with incorporation or reduction of molecular oxygen. The oxygen incorporated need not be derived from O2 (EC 1.14.-.-) > With reduced iron-sulfur protein as one donor, and incorporation of one atom of oxygen (EC 1.14.15.-)
Comments:
- A cytochrome P450 (heme-thiolate) enzyme characterized from the bacterium Streptomyces turgidiscabies.
- The enzyme participates in biosynthesis of thaxtomins, cyclic dipeptides formed from the condensation of 4-nitro-L-tryptophan and L-phenylalanine that have phytotoxic properties.
- The enzyme requires ferredoxin as its electron donor and catalyzes a reaction in which nitric oxide is oxidized to a nitro group and inserted into L-tryptophan at the 4 position (not necessarily in this order).
